salidroside biosynthesis

Organisms with evidence: Rhodiola rosea, Rhodiola sachalinensis
Source: MetaCyc

Steps:
1. L-tyrosine + H+ => tyramine + CO2 (EC 4.1.1.28, 4.1.1.25; TYROSINE-DECARBOXYLASE-RXN)
   enzyme: tyrosine decarboxylase, gene not recorded
   enzyme: tyrosine decarboxylase [Drosophila melanogaster], encoded by Tdc2 (A1Z6N4)
   enzyme: tyrosine decarboxylase [Rhodiola sachalinensis], encoded by TyrDC (Q1KLR8)
   enzyme: L-tyrosine decarboxylase [Methanocaldococcus jannaschii], encoded by mfnA (MJ0050); cofactors: pyridoxal 5'-phosphate; inhibited by o-methylhydroxylamine, hydroxylamine
   enzyme: tyrosine decarboxylase [Papaver somniferum], encoded by TYDC1, TYDC2
   enzyme: tyrosine decarboxylase [Rhodiola rosea], encoded by TyrDC
   enzyme: tyrosine decarboxylase [Enterococcus faecalis EnGen0310 = MMH594], encoded by tyrDC (EFMMH594_12992)
2. tyramine + oxygen + H2O => (4-hydroxyphenyl)acetaldehyde + ammonium + hydrogen peroxide (EC 1.4.3.4; RXN-5821)
   enzyme: tyramine oxidase, encoded by tynB (D7F5L7) + tynA (D7F5L6)
3. H+ + (4-hydroxyphenyl)acetaldehyde + NADH => 4-tyrosol + NAD+ (EC 1.1.1.1; RXN3O-4113)
   enzyme: tyrosol dehydrogenase [Saccharomyces cerevisiae], encoded by ADH3 (YMR083W), ADH4 (YGL256W), ADH2 (YMR303C), ADH5 (YBR145W)
   enzyme: tyrosol:NAD+oxidoreductase [Saccharomyces cerevisiae], encoded by ADH1 (YOL086C)
4. UDP-α-D-glucose + 4-tyrosol => salidroside + UDP + H+ (EC 2.4.1.-; RXN-12370)
   enzyme: tyrosol UDP glucosyltransferase [Rhodiola sachalinensis], encoded by UGT73B6 (Q6QDB6)
   enzyme: tyrosol UDP-glucosyltransferase, gene not recorded
   enzyme: tyrosol UDP-glucosyltransferase [Rhodiola sachalinensis], encoded by UGT72B14

Genes (15): Tdc2, TyrDC, mfnA, TYDC1, TYDC2, tyrDC, tynB, tynA, ADH3, ADH4, ADH2, ADH1, ADH5, UGT73B6, UGT72B14

Identifier: PWY-6802
Pathway class: Secondary Metabolite Biosynthesis
Expected taxonomic range: Viridiplantae
References: PMID 21374630, 17333022, 18426479, 15227984, 21497865, 21538102, 17329834

Summary:
salidroside is an important pharmaceutical compound isolated from Rhodiola species. These species are mainly found in alpine regions of Asia and Scandinavia. salidroside is an adaptogen with medicinal properties such as anti-fatigue, anti-senescence and anti-radiation effects. Natural habitats are limiting for its continuous supply and the cultivation of this plant requires 4-5 years, therefore, alternate ways to produce salidroside have been explored using in vitro studies.

salidroside is a phenylethanoid glycoside and is derived from phenylalanine or L-tyrosine. Over expression of PAL gene did not increase salidroside production as shown in this study [PMID 18426479]. salidroside production, using Rhodiola sachalinensis hairy roots induced by Agrobacterium rhizogenes gave promising yields. The optimal concentration of the precursors; 4-tyrosol, phenylalanine and L-tyrosine along with elicitor concentration was established in this study [PMID 17329834].

salidroside is mainly found in the roots. The glycosylation of 4-tyrosol is the final step of the biosynthesis of salidroside, the glycosyltransferases responsible for salidroside biosynthesis have been isolated [PMID 21497865] and [PMID 17333022]. The biosynthesis of 4-tyrosol was worked out latter; its precursor was thought to be tyramine, which is synthesized from L-tyrosine. The isolation and over expression of a tyrosine decarboxylase resulted in the increase in 4-tyrosol and salidroside production, indicating its role in the biosynthesis of salidroside [PMID 21538102]. Further, in this study [PMID 15227984] it has been shown that red light promotes salidroside production but decreases the plant biomass.
